Pathway figure: Co-expression network analysis of lncRNAs and their target genes in the MAPK signaling pathway
Paper: Transcriptomic analysis reveals long non-coding RNA involved in the key metabolic pathway in response to Botrytis cinerea in kiwifruit. Yijia Ma, et al. BMC Plant Biol. 2025;25(NA). PMC11998429, F6
Text mining of the figure suggests these Homo sapiens genes: ACACA, BMS1, ACACB, TBC1D24, CARS1, ADCY1, ADCY2, ADCY3, ADCY4, ADCY5, ADCY6, ADCY7, ADCY8, ADCY9, ADCY10, CD200

Caption: A: Co-expression network analysis of lncRNAs and their target genes in the MAPK signaling pathway. B-C: Co-expressed lncRNAs and their target genes involved in the MAPK signaling pathway. The upward arrow represents the positive regulation of DEGs by DELs, while the downward arrow represents the negative regulation of DEGs by DELs
